MNXR99350: Beta oxidation of long chain fatty acid

Reaction: NADH + acetyl-CoA + (5Z,8Z,11Z,14Z)-eicosatetraenoyl-CoA + H(+) + H2O2 = (7Z,10Z,13Z,16Z)-docosatetraenoyl-CoA + CoA + O2 + NAD(+) + H2O
Mass and charge balanced.
Compounds:
- NADH (MNXM10; chebi:57945), C21H27N7O14P2, charge -2, SMILES NC(=O)C1=CN([C@@H]2O[C@H](COP(=O)([O-])OP(=O)([O-])OC[C@H]3O[C@@H](N4C=NC5=C4N=CN=C5N)[C@H](O)[C@@H]3O)[C@@H](O)[C@H]2O)C=CC1
- acetyl-CoA (MNXM1104266; chebi:57288), C23H34N7O17P3S, charge -4, SMILES CC(=O)SCCNC(=O)CCNC(=O)[C@H](O)C(C)(C)COP(=O)([O-])OP(=O)([O-])OC[C@H]1O[C@@H](N2C=NC3=C2N=CN=C3N)[C@H](O)[C@@H]1OP(=O)([O-])[O-]
- (5Z,8Z,11Z,14Z)-eicosatetraenoyl-CoA (MNXM1104493; chebi:57368), C41H62N7O17P3S, charge -4, SMILES CCCCC/C=C\C/C=C\C/C=C\C/C=C\CCCC(=O)SCCNC(=O)CCNC(=O)[C@H](O)C(C)(C)COP(=O)([O-])OP(=O)([O-])OC[C@H]1O[C@@H](N2C=NC3=C2N=CN=C3N)[C@H](O)[C@@H]1OP(=O)([O-])[O-]
- H(+) (MNXM1; mnx:PROTON), H, charge 1, SMILES [H+]
- H2O2 (MNXM732620; chebi:16240), H2O2, charge 0, SMILES [H]OO[H]
- (7Z,10Z,13Z,16Z)-docosatetraenoyl-CoA (MNXM1104760; chebi:73856), C43H66N7O17P3S, charge -4, SMILES CCCCC/C=C\C/C=C\C/C=C\C/C=C\CCCCCC(=O)SCCNC(=O)CCNC(=O)[C@H](O)C(C)(C)COP(=O)([O-])OP(=O)([O-])OC[C@H]1O[C@@H](N2C=NC3=C2N=CN=C3N)[C@H](O)[C@@H]1OP(=O)([O-])[O-]
- CoA (MNXM727276; chebi:57287), C21H32N7O16P3S, charge -4, SMILES CC(C)(COP(=O)([O-])OP(=O)([O-])OC[C@H]1O[C@@H](N2C=NC3=C2N=CN=C3N)[C@H](O)[C@@H]1OP(=O)([O-])[O-])[C@@H](O)C(=O)NCCC(=O)NCCS
- O2 (MNXM735438; chebi:15379), O2, charge 0, SMILES O=O
- NAD(+) (MNXM8; chebi:57540), C21H26N7O14P2, charge -1, SMILES NC(=O)C1=CC=C[N+]([C@@H]2O[C@H](COP(=O)([O-])OP(=O)([O-])OC[C@H]3O[C@@H](N4C=NC5=C4N=CN=C5N)[C@H](O)[C@@H]3O)[C@@H](O)[C@H]2O)=C1
- H2O (WATER; mnx:WATER), H2O, charge 0, SMILES [H]O[H]

The same reaction in each source database:
- BiGG FAOXC2242046x (Beta oxidation of long chain fatty acid): Acetyl-CoA + Hydrogen peroxide + H+ + Nicotinamide adenine dinucleotide - reduced + C20:4-CoA = Coenzyme A + H2O H2O + Nicotinamide adenine dinucleotide + O2 O2 + Adrenyl coenzyme A
- VMH FAOXC2242046x: Nicotinamide adenine dinucleotide + Coenzyme A + O2 + Water + adrenyl coenzyme A => h + Nicotinamide adenine dinucleotide - reduced + Acetyl-CoA + Hydrogen peroxide + arachidonoyl-CoA(4-)
